Curated chemical-gene interactions, Comparative Toxicogenomics Database
Organism: Mesocricetus auratus

Interactions in context:
- the compound inhibits the reaction [9,10-Dimethyl-1,2-benzanthracene results in decreased activity of CAT protein] (PMID 35243731)
- the compound inhibits the reaction [9,10-Dimethyl-1,2-benzanthracene affects the activity of GSR protein] (PMID 35243731)
- the compound inhibits the reaction [9,10-Dimethyl-1,2-benzanthracene results in decreased activity of NQO1 protein] (PMID 35243731)

Effects on cell and tissue processes:
- the compound inhibits the reaction [[9,10-Dimethyl-1,2-benzanthracene affects glutathione metabolic process] which results in decreased abundance of Glutathione], in Liver (PMID 35243731)
- the compound inhibits the reaction [[9,10-Dimethyl-1,2-benzanthracene affects glutathione metabolic process] which results in decreased abundance of Glutathione], in Plasma (PMID 35243731)
- the compound inhibits the reaction [[9,10-Dimethyl-1,2-benzanthracene affects glutathione metabolic process] which results in increased abundance of Glutathione], in Mouth Mucosa (PMID 35243731)
- the compound inhibits the reaction [9,10-Dimethyl-1,2-benzanthracene results in decreased glutathione peroxidase activity], in Plasma (PMID 35243731)
- the compound inhibits the reaction [9,10-Dimethyl-1,2-benzanthracene results in increased glutathione peroxidase activity], in Mouth Mucosa (PMID 35243731)
- the compound inhibits the reaction [9,10-Dimethyl-1,2-benzanthracene results in decreased glutathione transferase activity], in Liver (PMID 35243731)
- the compound inhibits the reaction [9,10-Dimethyl-1,2-benzanthracene results in increased glutathione transferase activity], in Mouth Mucosa (PMID 35243731)
- the compound inhibits the reaction [[9,10-Dimethyl-1,2-benzanthracene affects L-ascorbic acid metabolic process] which results in decreased abundance of Ascorbic Acid], in Plasma (PMID 35243731)
- the compound inhibits the reaction [[9,10-Dimethyl-1,2-benzanthracene affects L-ascorbic acid metabolic process] which results in increased abundance of Ascorbic Acid], in Mouth Mucosa (PMID 35243731)
- the compound inhibits the reaction [[9,10-Dimethyl-1,2-benzanthracene affects lipid catabolic process] which results in decreased abundance of Lipid Peroxides], in Mouth Mucosa (PMID 35243731)
- the compound inhibits the reaction [[9,10-Dimethyl-1,2-benzanthracene affects lipid catabolic process] which results in decreased abundance of Thiobarbituric Acid Reactive Substances], in Mouth Mucosa (PMID 35243731)
- the compound inhibits the reaction [9,10-Dimethyl-1,2-benzanthracene results in decreased superoxide dismutase activity], in Plasma (PMID 35243731)
- the compound inhibits the reaction [9,10-Dimethyl-1,2-benzanthracene results in decreased superoxide dismutase activity], in Mouth Mucosa (PMID 35243731)
- the compound inhibits the reaction [[9,10-Dimethyl-1,2-benzanthracene affects vitamin E metabolic process] which results in decreased abundance of Vitamin E], in Plasma (PMID 35243731)
- the compound inhibits the reaction [[9,10-Dimethyl-1,2-benzanthracene affects vitamin E metabolic process] which results in increased abundance of Vitamin E], in Mouth Mucosa (PMID 35243731)

Compound: Cisplatin (MeSH D002945)
